Organism: Rippkaea orientalis (strain PCC 8801 / RF-1) (Cyanothece sp. (strain PCC 8801))

Sub-pathway: sn-glycerol 3-phosphate from glycerol
Step 1 of 1: Glycerol kinase, gene glpK (PCC8801_1188), UniProt B7K2C0, EC 2.7.1.30
  glycerol + ATP = sn-glycerol 3-phosphate + ADP + H(+) [RHEA:21644]
  Regulation: Inhibited by fructose 1,6-bisphosphate (FBP).
  Evidence for the pathway: by sequence model

Pathway: glycerol degradation via glycerol kinase pathway (polyol metabolism) in Rippkaea orientalis (strain PCC 8801 / RF-1) (Cyanothece sp. (strain PCC 8801)).
